UDPglucose:sterol 3-O-beta-D-glucosyltransferase
KEGG reaction R02113

## Equation
UDP-glucose + Sterol <=> UDP + Sterol 3-beta-D-glucoside

## Compounds
* UDP (C00015, C9H14N2O12P2)
* UDP-glucose (C00029, C15H24N2O17P2)
* Sterol (C00370, C17H28O)
* Sterol 3-beta-D-glucoside (C03641, C23H38O6)

## Substrate-product pairs
* UDP / UDP-glucose (RC00005)
* Sterol / Sterol 3-beta-D-glucoside (RC00049)

## Enzymes
* sterol 3beta-glucosyltransferase (EC 2.4.1.173)

## Comment
* general reaction

## Cross-references
* RHEA: 22727
